DBP: pathway-derived functional interactions
Reactome functional interaction network. Organism: Homo sapiens.

- DBP is acted on by [expression control] E2F6, EP300, MAX, MYC, ZNF263.